Pathway figure: Therapeutic Action of Autophagy in Gastric Cancer Managements: Novel Treatment Strategies and Pharmacological Interventions
Paper: Potential Therapeutic Action of Autophagy in Gastric Cancer Managements: Novel Treatment Strategies and Pharmacological Interventions. Md. Ataur Rahman, et al. Front Pharmacol. 2021;12:813703. PMC8834883, F4
Possible Mus musculus genes, matched automatically to the figure's text: Ulk1, Mtor, Rab7

Caption: Several signaling pathways modulating autophagy in gastric cancer treatment. AMPK/ULK1 inhibits mTOR pathway, which positively activates autophagy induction. Neurotransmitter and miRNA regulate autophagy induction. However, autophagy-related gene (ATG), 3-metheylalanine (3-MA), chloroquine (CQ), bafilomycin A1 (BAF-1), and nonsteroidal anti-inflammatory drugs (NSAIDs) inhibited and modulated entire autophagy process. β2-Adrenergic receptor activates beclin-1 and inhibits autophagy.
